TLR3-mediated necroptosis (Human).
GO-CAM causal activity model. Organism: Homo sapiens.

Activities:
1. double-stranded RNA immune receptor activity, enabled by TLR3 [PMID 16720699]
   input: TICAM1 [GO_REF:0000024]
   occurs in: endosome membrane [PMID 16858407]
   part of: toll-like receptor 3 signaling pathway (part of necroptotic signaling pathway) [GO_REF:0000024]
   directly positively regulates (+) step 2 (TICAM1 signaling adaptor activity) [PMID 16720699]
2. signaling adaptor activity, enabled by TICAM1 [GO_REF:0000024]
   input: RIPK3 [GO_REF:0000024]
   occurs in: cytosol [GO_REF:0000024]
   part of: necroptotic signaling pathway [GO_REF:0000024]
   directly positively regulates (+) step 3 (RIPK3 protein serine/threonine kinase activity) [GO_REF:0000024]
3. protein serine/threonine kinase activity, enabled by RIPK3 [PMID 37884510]
   input: MLKL [PMID 37884510]
   occurs in: cytosol [PMID 22265413]
   part of: necroptotic signaling pathway [PMID 37884510]
   directly positively regulates (+) step 4 (MLKL wide pore channel activity) [PMID 37884510]
4. wide pore channel activity, enabled by MLKL [PMID 24703947]
   occurs in: plasma membrane [PMID 24703947]
   part of: execution phase of necroptosis [PMID 24703947]
   is causally upstream of, positive effect (+) step 6 (SIGLEC12 membrane destabilizing activity) [PMID 41225007]
5. serine-type endopeptidase activity, enabled by TMPRSS4 [PMID 41225007]
   input: SIGLEC12 [PMID 41225007]
   part of: protein maturation (part of positive regulation of necroptotic process) [PMID 41225007]
   directly positively regulates (+) step 6 (SIGLEC12 membrane destabilizing activity) [PMID 41225007]
6. membrane destabilizing activity, enabled by SIGLEC12 [PMID 41225007]
   occurs in: plasma membrane [PMID 41225007]
   part of: execution phase of necroptosis [PMID 41225007]

Gene products: MLKL, RIPK3, SIGLEC12, TICAM1, TLR3, TMPRSS4